# N-alpha-acetyltransferase 35, NatC auxiliary subunit
KEGG ortholog K20823
Symbol: NAA35, MAK10

[Functional classification]
KEGG Orthology (KO) > Brite Hierarchies > Protein families: genetic information processing > Membrane trafficking
Membrane trafficking > Endosome - Lysosome transport > Arf GTPases and associated proteins > N-acetyl transferase complex C (NatC)

[Genes in model organisms]
Homo sapiens (human): NAA35
Mus musculus (house mouse): Naa35
Drosophila melanogaster (fruit fly): Naa35
Caenorhabditis elegans (nematode): natc-1
Saccharomyces cerevisiae (budding yeast): MAK10
Arabidopsis thaliana (thale cress): MAK10
Rattus norvegicus (rat): Naa35
Danio rerio (zebrafish): naa35
Schizosaccharomyces pombe (fission yeast): naa35
Oryza sativa japonica (Japanese rice): 107276563

[References]
Starheim KK et al. Knockdown of human N alpha-terminal acetyltransferase complex C leads to p53-dependent apoptosis and aberrant human Arl8b localization. Mol Cell Biol 29:3569-81 (2009) doi:10.1128/MCB.01909-08
